Pyruvates
Mus musculus, Comparative Toxicogenomics Database, MeSH D011773

Interactions in context:
- Pyruvates inhibits the reaction [Lipopolysaccharides results in increased expression of TNF protein] (PMID 21316417)
